CTP biosynthesis via de novo pathway in Thermosipho africanus (strain TCF52B)

Class: Pyrimidine metabolism

Sub-pathway: CTP from UDP
Step 2 of 2: CTP synthase, gene pyrG (THA_993), UniProt B7IH88, EC 6.3.4.2
  UTP + L-glutamine + ATP + H2O = CTP + L-glutamate + ADP + phosphate + 2 H(+) [RHEA:26426]
  L-glutamine + H2O = L-glutamate + NH4(+) [RHEA:15889]
  UTP + NH4(+) + ATP = CTP + ADP + phosphate + 2 H(+) [RHEA:16597]
  Regulation: Allosterically activated by GTP, when glutamine is the substrate; GTP has no effect on the reaction when ammonia is the substrate. The allosteric effector GTP functions by stabilizing the protein conformation that binds the tetrahedral intermediate(s) formed during glutamine hydrolysis. Inhibited by the product CTP, via allosteric rather than competitive inhibition.
  Evidence for the pathway: by sequence model
